A pathway in Homo sapiens.

Steps of the pathway (the order is not curated; it follows the arrows of the diagram):
1. ACE inhibitor inhibits ACE
2. AGT leads to Angiotensin I (catalysed by REN)
3. Angiotensin I is converted to Ang 1-9 (catalysed by ACE2)
4. Angiotensin I is converted to Angiotensin II (catalysed by CMA1; PMID 18035185)
5. Angiotensin I is converted to Angiotensin II (catalysed by ACE)
6. Angiotensin I is converted to Angiotensin II (catalysed by CTSG; PMID 18035185)
7. Ang 1-9 is converted to Ang 1-7
8. Ang 1-7 is converted to Ang 1-5 (catalysed by ACE)
9. Ang 1-7 binds MAS1
10. Angiotensin II is converted to Ang 1-7 (catalysed by ACE2)
11. Angiotensin II binds AGTR1
12. Angiotensin II binds AGTR2
13. AGTR1 leads to TFs (dashed line)
14. TFs -> CYP11B2 (transcription/translation)
15. REN leads to ATP6AP2
16. ATP6AP2 leads to TFs (dashed line)
17. TFs -> TGFB1 (transcription/translation)
18. KNG1 is converted to Bradykinin (catalysed by ACE)
19. Bradykinin binds BDKRB1
20. Bradykinin binds BDKRB2
21. BDKRB2 leads to Prostacyclin (dashed line)
22. BDKRB2 leads to EDHF (dashed line)
23. BDKRB2 leads to NOS3 (dashed line)
24. Ca²⁺ leads to TFs (dashed line)
25. Deoxycorticosterone is converted to Aldosterone (catalysed by CYP11B2)
26. Aldosterone binds NR3C2

Gene products (17): CYP11B2, ACE2, TGFB1, ACE, NOS3, AGTR2, NR3C2, KNG1, MAS1, REN, BDKRB2, CMA1, CTSG, BDKRB1, AGT, AGTR1, ATP6AP2

Small molecules: Bradykinin (HMDB0004246), Ang 1-9 (KEGG Compound C15851), Ang 1-7 (Chemspider 110354), Angiotensin II (HMDB0001035), ACE inhibitor (CHEBI:35457), Deoxycorticosterone (HMDB0000016), Aldosterone (HMDB0000037), Angiotensin I (PubChem-compound 3081372), Ca²⁺ (HMDB0000464), Prostacyclin (PubChem-compound 114805), Ang 1-5 (KEGG Compound C15852)

This is the pathway: ACE inhibitor pathway
Organism: Homo sapiens. WikiPathways WP554.
Classified as: signaling pathway; angiotensin signaling pathway; hypertension; ACE inhibitor drug pathway; mesangial cell

The core of this pathway was elucidated over a century ago and involves the conversion of angiotensinogen to angiotensin I (Ang I) by renin, its subsequent conversion to angiotensin II (Ang II) by angiotensin converting enzyme. Ang II activates the angiotensin II receptor type 1 to induce aldosterone synthesis, increasing water and salt resorption and potassium excretion in the kidney and increasing blood pressure.

Source: PharmGKB (https://www.pharmgkb.org/pathway/PA2023)

Proteins on this pathway have targeted assays available via the CPTAC Assay Portal

Diagram labels: Mesangial cells around blood vessels in the kidneys; Zona glomerulosa of the adrenal gland; Blood vessels
Literature for components:
- CYP11B2: PMID 15134803
- ACE2: PMID 18449520
- TGFB1: PMID 16374430
- AGTR2: PMID 18035185
- NR3C2: PMID 15134803, 18729003
- MAS1: PMID 18449520
- ACE: PMID 15174896
- Aldosterone: PMID 15134803
- ATP6AP2: PMID 18417113
References:
- Weir MR (2007) Effects of renin-angiotensin system inhibition on end-organ protection: can we do better? Clin Ther. PMID 18035185
- Maron BA et al. (2008) Mineralocorticoid receptor antagonists and endothelial function. Curr Opin Investig Drugs. PMID 18729003
- Huang Y et al. (2006) Renin increases mesangial cell transforming growth factor-beta1 and matrix proteins through receptor-mediated, angiotensin II-independent mechanisms. Kidney Int. PMID 16374430
- Hamming I et al. (2007) The emerging role of ACE2 in physiology and disease. J Pathol. PMID 17464936
- Bassett MH et al. (2004) The regulation of aldosterone synthase expression. Mol Cell Endocrinol. PMID 15134803
- McDowell SE et al. (2006) Systematic review and meta-analysis of ethnic differences in risks of adverse reactions to drugs used in cardiovascular medicine. BMJ. PMID 16679330
- Schwartz GL et al. (2004) Pharmacogenetics of antihypertensive drug responses. Am J Pharmacogenomics. PMID 15174896
- Athyros VG et al. (2007) Angiotensin II reactivation and aldosterone escape phenomena in renin-angiotensin-aldosterone system blockade: is oral renin inhibition the solution? Expert Opin Pharmacother. PMID 17376010
- Ferreira AJ et al. (2008) Are we poised to target ACE2 for the next generation of antihypertensives? J Mol Med. PMID 18449520
- Batenburg WW et al. (2008) The (pro)renin receptor: a new addition to the renin-angiotensin system? Eur J Pharmacol. PMID 18417113